# Tnfrsf21
Organism: Mus musculus
Protein name: Tumor necrosis factor receptor superfamily member 21

Ligands in cell-cell communication lists:
- App (Amyloid-beta precursor protein): listed by Baccin 2020, Cain 2020, CellChatDB v2, CellTalkDB, Ding 2016, LIANA mouse consensus, NicheNet v1, OmniPath ligrecextra, Skelly 2018; APP signalling; cell-cell contact; predicted; membrane ligand; curators' verdict: incorrect; PMID 33075465, 25838500, 19225519
- Tnf (Tumor necrosis factor): listed by Baccin 2020, Cain 2020, LIANA mouse consensus, NicheNet v1, OmniPath ligrecextra, Skelly 2018; stimulation; Cytokine; both ligand; curators' verdict: correct; PMID 9714541
- Pi16 (Peptidase inhibitor 16): listed by LIANA mouse consensus, OmniPath ligrecextra; PMID 32589946, 35922511
- App+Bace1: listed by Baccin 2020; secreted ligand; curators' verdict: correct; PMID 19225519